Curated chemical-gene interactions, Comparative Toxicogenomics Database
Organism: Rattus norvegicus

The compound results in increased activity of protein:
- Ahr (PMID 17941746)

Compound: 1-methylnaphthalene (MeSH C025968)
